Phosphatidylethanolamine biosynthesis in Shewanella halifaxensis (strain HAW-EB4)

Class: Phospholipid metabolism

Sub-pathway: phosphatidylethanolamine from CDP-diacylglycerol
Step 2 of 2: Phosphatidylserine decarboxylase proenzyme, gene psd (Shal_3643), UniProt B0TU73, EC 4.1.1.65
  a 1,2-diacyl-sn-glycero-3-phospho-L-serine + H(+) = a 1,2-diacyl-sn-glycero-3-phosphoethanolamine + CO2 [RHEA:20828]
  Cofactors: pyruvate
  Location: Cell membrane; Peripheral membrane protein
  Function: Catalyzes the formation of phosphatidylethanolamine (PtdEtn) from phosphatidylserine (PtdSer).
  Evidence for the pathway: by sequence model
